Pathway figure: Representation of the two NFKB signaling pathways
Paper: Apoptotic pathways in pancreatic ductal adenocarcinoma. Rainer Hamacher, et al. Mol Cancer. 2008;7:64-64. PMC2515336, Figure 2
Possible Homo sapiens genes, matched automatically to the figure's text: CD40, LTB, RELB, RELA

Caption: Representation of the two NF-κB signaling pathways. Classical signaling (depicted left) is activated by TNFα, IL1β or LPS. Activation of canonical signaling depends on the IKK holocomplex (IKKα, IKKβ, IKKγ/NEMO). Activated IKK phosphorylates IκBs, leading to the proteasomal degradation and subsequent nuclear translocation of classical NF-κB. An alternative signaling pathway (depicted right) is activated by lymphotoxin, CD40L or BAFF. Signaling depends on IKKα and leads to the nuclear translocation of a p52/RelB dimer.
